N-(N-(3,5-difluorophenacetyl)alanyl)phenylglycine tert-butyl ester
Homo sapiens, Comparative Toxicogenomics Database, MeSH C419410

N-(N-(3,5-difluorophenacetyl)alanyl)phenylglycine tert-butyl ester results in decreased expression of mRNA:
- IVL, JAG1, KRT1, KRT10 (PMID 18633435)
- HES1 (PMID 39799565)

N-(N-(3,5-difluorophenacetyl)alanyl)phenylglycine tert-butyl ester results in decreased expression of protein:
- IVL, JAG1, KRT10 (PMID 18633435)
- HES1, TP53 (PMID 25005833)

N-(N-(3,5-difluorophenacetyl)alanyl)phenylglycine tert-butyl ester results in increased expression of protein:
- MDM2, NUMB (PMID 25005833)
- RBPJ (PMID 22302987)

N-(N-(3,5-difluorophenacetyl)alanyl)phenylglycine tert-butyl ester results in decreased expression of protein modified form:
- NOTCH1 (PMID 18633435)

Interactions in context:
- 1,3-dihydro-1-(1-((4-(6-phenyl-1H-imidazo(4,5-g)quinoxalin-7-yl)phenyl)methyl)-4-piperidinyl)-2H-benzimidazol-2-one promotes the reaction [N-(N-(3,5-difluorophenacetyl)alanyl)phenylglycine tert-butyl ester inhibits the reaction [polyhexamethyleneguanidine results in increased expression of ACTA2 protein]] (PMID 31348943)
- N-(N-(3,5-difluorophenacetyl)alanyl)phenylglycine tert-butyl ester inhibits the reaction [polyhexamethyleneguanidine results in increased expression of ACTA2 protein] (PMID 31348943)
- N-(N-(3,5-difluorophenacetyl)alanyl)phenylglycine tert-butyl ester promotes the reaction [1,3-dihydro-1-(1-((4-(6-phenyl-1H-imidazo(4,5-g)quinoxalin-7-yl)phenyl)methyl)-4-piperidinyl)-2H-benzimidazol-2-one inhibits the reaction [polyhexamethyleneguanidine results in increased expression of ACTA2 protein]] (PMID 31348943)
- 1,3-dihydro-1-(1-((4-(6-phenyl-1H-imidazo(4,5-g)quinoxalin-7-yl)phenyl)methyl)-4-piperidinyl)-2H-benzimidazol-2-one promotes the reaction [N-(N-(3,5-difluorophenacetyl)alanyl)phenylglycine tert-butyl ester inhibits the reaction [polyhexamethyleneguanidine results in increased phosphorylation of AKT1 protein]] (PMID 31348943)
- N-(N-(3,5-difluorophenacetyl)alanyl)phenylglycine tert-butyl ester inhibits the reaction [polyhexamethyleneguanidine results in increased phosphorylation of AKT1 protein] (PMID 31348943)
- N-(N-(3,5-difluorophenacetyl)alanyl)phenylglycine tert-butyl ester inhibits the reaction [Tunicamycin results in increased secretion of APP protein modified form] (PMID 22115781)
- N-(N-(3,5-difluorophenacetyl)alanyl)phenylglycine tert-butyl ester inhibits the reaction [BMP6 protein results in increased expression of KRT10 mRNA] (PMID 23566955)
- N-(N-(3,5-difluorophenacetyl)alanyl)phenylglycine tert-butyl ester inhibits the reaction [BMP6 protein results in increased expression of KRT1 mRNA] (PMID 23566955)
- N-(N-(3,5-difluorophenacetyl)alanyl)phenylglycine tert-butyl ester inhibits the reaction [baicalein results in increased expression of CCND1 mRNA] (PMID 19160421)
- N-(N-(3,5-difluorophenacetyl)alanyl)phenylglycine tert-butyl ester inhibits the reaction [baicalin results in increased expression of CCND1 mRNA] (PMID 19160421)
- [N-(N-(3,5-difluorophenacetyl)alanyl)phenylglycine tert-butyl ester co-treated with 1,3-dihydro-1-(1-((4-(6-phenyl-1H-imidazo(4,5-g)quinoxalin-7-yl)phenyl)methyl)-4-piperidinyl)-2H-benzimidazol-2-one] inhibits the reaction [polyhexamethyleneguanidine results in decreased expression of CDH1 protein] (PMID 31348943)
- N-(N-(3,5-difluorophenacetyl)alanyl)phenylglycine tert-butyl ester inhibits the reaction [Cadmium Chloride results in increased secretion of CDH1 protein] (PMID 18791180)
- N-(N-(3,5-difluorophenacetyl)alanyl)phenylglycine tert-butyl ester inhibits the reaction [Cadmium results in increased cleavage of CDH1 protein] (PMID 18791180)
- N-(N-(3,5-difluorophenacetyl)alanyl)phenylglycine tert-butyl ester promotes the reaction [Hydrogen Peroxide results in increased expression of FOXO3 protein] (PMID 25108166)
- N-(N-(3,5-difluorophenacetyl)alanyl)phenylglycine tert-butyl ester inhibits the reaction [baicalein results in increased expression of HES1 mRNA] (PMID 19160421)
- N-(N-(3,5-difluorophenacetyl)alanyl)phenylglycine tert-butyl ester inhibits the reaction [baicalin results in increased expression of HES1 mRNA] (PMID 19160421)
- N-(N-(3,5-difluorophenacetyl)alanyl)phenylglycine tert-butyl ester inhibits the reaction [Hydrogen Peroxide results in increased expression of HES1 protein] (PMID 25108166)
- N-(N-(3,5-difluorophenacetyl)alanyl)phenylglycine tert-butyl ester inhibits the reaction [baicalein results in increased expression of HEY1 mRNA] (PMID 19160421)
- N-(N-(3,5-difluorophenacetyl)alanyl)phenylglycine tert-butyl ester inhibits the reaction [baicalin results in increased expression of HEY1 mRNA] (PMID 19160421)
- N-(N-(3,5-difluorophenacetyl)alanyl)phenylglycine tert-butyl ester inhibits the reaction [baicalein results in increased expression of HEY2 mRNA] (PMID 19160421)
- N-(N-(3,5-difluorophenacetyl)alanyl)phenylglycine tert-butyl ester inhibits the reaction [baicalin results in increased expression of HEY2 mRNA] (PMID 19160421)
- N-(N-(3,5-difluorophenacetyl)alanyl)phenylglycine tert-butyl ester inhibits the reaction [Niclosamide results in increased expression of HEY2 mRNA] (PMID 19160421)
- N-(N-(3,5-difluorophenacetyl)alanyl)phenylglycine tert-butyl ester promotes the reaction [Hydrogen Peroxide results in increased expression of HIF1A protein] (PMID 25108166)
- N-(N-(3,5-difluorophenacetyl)alanyl)phenylglycine tert-butyl ester inhibits the reaction [4-amino-2-trifluoromethyl-phenyl retinate results in increased expression of ITGAM protein] (PMID 28130038)
- N-(N-(3,5-difluorophenacetyl)alanyl)phenylglycine tert-butyl ester inhibits the reaction [U 0126 results in increased expression of KRT1 mRNA] (PMID 23566955)
- N-(N-(3,5-difluorophenacetyl)alanyl)phenylglycine tert-butyl ester inhibits the reaction [U 0126 results in increased expression of KRT10 mRNA] (PMID 23566955)
- Hydrogen Peroxide inhibits the reaction [N-(N-(3,5-difluorophenacetyl)alanyl)phenylglycine tert-butyl ester results in increased expression of MDM2 protein] (PMID 25005833)
- N-(N-(3,5-difluorophenacetyl)alanyl)phenylglycine tert-butyl ester inhibits the reaction [[Air Pollutants results in increased abundance of Particulate Matter] which results in increased expression of MMP9 protein] (PMID 39671242)
- N-(N-(3,5-difluorophenacetyl)alanyl)phenylglycine tert-butyl ester inhibits the reaction [4-amino-2-trifluoromethyl-phenyl retinate results in increased expression of NOTCH1 protein] (PMID 28130038)
- N-(N-(3,5-difluorophenacetyl)alanyl)phenylglycine tert-butyl ester inhibits the reaction [Cadmium Chloride results in increased cleavage of NOTCH1 protein] (PMID 25118938)
- N-(N-(3,5-difluorophenacetyl)alanyl)phenylglycine tert-butyl ester inhibits the reaction [Hydrogen Peroxide results in increased cleavage of NOTCH1 protein] (PMID 25108166)
- N-(N-(3,5-difluorophenacetyl)alanyl)phenylglycine tert-butyl ester inhibits the reaction [phenethyl isothiocyanate results in increased cleavage of and results in increased activity of NOTCH1 protein] (PMID 22039516)
- N-(N-(3,5-difluorophenacetyl)alanyl)phenylglycine tert-butyl ester inhibits the reaction [polyhexamethyleneguanidine results in increased cleavage of NOTCH1 protein] (PMID 31348943)
- N-(N-(3,5-difluorophenacetyl)alanyl)phenylglycine tert-butyl ester promotes the reaction [1,3-dihydro-1-(1-((4-(6-phenyl-1H-imidazo(4,5-g)quinoxalin-7-yl)phenyl)methyl)-4-piperidinyl)-2H-benzimidazol-2-one inhibits the reaction [polyhexamethyleneguanidine results in increased cleavage of NOTCH1 protein]] (PMID 31348943)
- N-(N-(3,5-difluorophenacetyl)alanyl)phenylglycine tert-butyl ester results in decreased cleavage of and results in decreased activity of NOTCH1 protein (PMID 22039516)
- N-(N-(3,5-difluorophenacetyl)alanyl)phenylglycine tert-butyl ester results in decreased cleavage of and results in decreased activity of NOTCH2 protein (PMID 22039516)
- N-(N-(3,5-difluorophenacetyl)alanyl)phenylglycine tert-butyl ester inhibits the reaction [4-amino-2-trifluoromethyl-phenyl retinate results in increased degradation of [PML protein mutant form binds to RARA protein mutant form]] (PMID 28130038)
- N-(N-(3,5-difluorophenacetyl)alanyl)phenylglycine tert-butyl ester inhibits the reaction [Cadmium results in increased expression of PTGS2 mRNA] (PMID 18791180)
- N-(N-(3,5-difluorophenacetyl)alanyl)phenylglycine tert-butyl ester inhibits the reaction [Cycloheximide results in decreased expression of RBPJ protein] (PMID 22302987)
- N-(N-(3,5-difluorophenacetyl)alanyl)phenylglycine tert-butyl ester inhibits the reaction [[Air Pollutants results in increased abundance of Particulate Matter] which results in decreased expression of TIMP2 protein] (PMID 39671242)
- Hydrogen Peroxide inhibits the reaction [N-(N-(3,5-difluorophenacetyl)alanyl)phenylglycine tert-butyl ester results in decreased expression of TP53 protein] (PMID 25005833)

Effects on cell and tissue processes:
- [[Air Pollutants results in increased abundance of Particulate Matter] which co-treated with N-(N-(3,5-difluorophenacetyl)alanyl)phenylglycine tert-butyl ester] results in increased apoptotic process, in THP-1 Cells, Foam Cells (PMID 39671242)
- N-(N-(3,5-difluorophenacetyl)alanyl)phenylglycine tert-butyl ester results in increased apoptotic process, in THP-1 Cells, Foam Cells (PMID 39671242)
- N-(N-(3,5-difluorophenacetyl)alanyl)phenylglycine tert-butyl ester inhibits the reaction [Endosulfan results in increased cell chemotaxis], in Prostate, Cell Line, Tumor (PMID 32413665)
- N-(N-(3,5-difluorophenacetyl)alanyl)phenylglycine tert-butyl ester inhibits the reaction [Cadmium Chloride results in increased cell death], in Kidney Tubules, Proximal, Epithelial Cells, Cell Line (PMID 25118938)
- N-(N-(3,5-difluorophenacetyl)alanyl)phenylglycine tert-butyl ester promotes the reaction [Doxorubicin results in increased cell death], in Hepatocytes, Cell Line, Tumor (PMID 29968951)
- [N-(N-(3,5-difluorophenacetyl)alanyl)phenylglycine tert-butyl ester results in increased susceptibility to Doxorubicin] which results in increased cell death, in Hepatocytes, Cell Line, Tumor (PMID 29968951)
- N-(N-(3,5-difluorophenacetyl)alanyl)phenylglycine tert-butyl ester inhibits the reaction [Cadmium Chloride results in decreased cell population proliferation], in Kidney Tubules, Proximal, Epithelial Cells, Cell Line (PMID 25118938)
- N-(N-(3,5-difluorophenacetyl)alanyl)phenylglycine tert-butyl ester inhibits the reaction [MTOR protein results in increased cell population proliferation], in Tumor Cells, Cultured (PMID 20038814)
- [A-83-01 co-treated with 2-(2-amino-3-methoxyphenyl)-4H-1-benzopyran-4-one co-treated with Decitabine co-treated with N-(N-(3,5-difluorophenacetyl)alanyl)phenylglycine tert-butyl ester] results in increased digestive tract development, in Pluripotent Stem Cells, Organoids (PMID 33263786)
- N-(N-(3,5-difluorophenacetyl)alanyl)phenylglycine tert-butyl ester inhibits the reaction [4-amino-2-trifluoromethyl-phenyl retinate results in increased positive regulation of autophagosome assembly], in Myeloid Progenitor Cells, Cell Line, Tumor (PMID 28130038)
- N-(N-(3,5-difluorophenacetyl)alanyl)phenylglycine tert-butyl ester inhibits the reaction [4-amino-2-trifluoromethyl-phenyl retinate results in increased positive regulation of autophagy], in Myeloid Progenitor Cells, Cell Line, Tumor (PMID 28130038)
- N-(N-(3,5-difluorophenacetyl)alanyl)phenylglycine tert-butyl ester inhibits the reaction [4-amino-2-trifluoromethyl-phenyl retinate results in decreased positive regulation of G1/S transition of mitotic cell cycle], in Myeloid Progenitor Cells, Cell Line, Tumor (PMID 28130038)
- N-(N-(3,5-difluorophenacetyl)alanyl)phenylglycine tert-butyl ester inhibits the reaction [4-amino-2-trifluoromethyl-phenyl retinate results in increased positive regulation of myeloid leukocyte differentiation], in Myeloid Progenitor Cells, Cell Line, Tumor (PMID 28130038)
- N-(N-(3,5-difluorophenacetyl)alanyl)phenylglycine tert-butyl ester inhibits the reaction [4-amino-2-trifluoromethyl-phenyl retinate results in increased protein lipidation involved in autophagosome assembly], in Myeloid Progenitor Cells, Cell Line, Tumor (PMID 28130038)
- N-(N-(3,5-difluorophenacetyl)alanyl)phenylglycine tert-butyl ester inhibits the reaction [Endosulfan results in increased wound healing, spreading of cells], in Prostate, Cell Line, Tumor (PMID 32413665)
